superpathway of N-acetylglucosamine, N-acetylmannosamine and N-acetylneuraminate degradation

Organism: Mus musculus
Source: MouseCyc (gene list; steps from MetaCyc)

Identifier: GLCMANNANAUT-PWY
Synonyms: N-acetylglucosamine, N-acetylmannosamine and N-acetylneuraminic acid dissimilation
Pathway class: Amide, Amidine, Amine, and Polyamine Degradation
Sub-pathways: N-acetylneuraminate and N-acetylmannosamine degradation I; N-acetylglucosamine degradation I
Linked pathways: N-acetylneuraminate -> N-acetylneuraminate:H+ symporter; N-acetyl-D-glucosamine 6-phosphate -> an [HPr protein]-Nπ-phospho-L-histidine [in] + N-acetyl-D-glucosamine [out] => an [HPr]-L-histidine [in] + N-acetyl-D-glucosamine 6-phosphate [in]; β-D-fructofuranose 6-phosphate -> glycolysis I (from glucose 6-phosphate)
Expected taxonomic range: Bacteria

Reaction steps:
[N-acetylneuraminate and N-acetylmannosamine degradation I]
1. N-acetyl-β-neuraminate <=> aceneuramate (RXN0-7389)
2. aceneuramate => N-acetyl-D-mannosamine + pyruvate (EC 4.1.3.3; RXN0-7390)
3. N-acetyl-D-mannosamine + ATP => H+ + N-acetyl-D-mannosamine 6-phosphate + ADP (EC 2.7.1.60; NANK-RXN)
4. N-acetyl-D-mannosamine 6-phosphate <=> N-acetyl-D-glucosamine 6-phosphate (EC 5.1.3.9; NANE-RXN)
[N-acetylglucosamine degradation I]
5. N-acetyl-D-glucosamine 6-phosphate + H2O => D-glucosamine 6-phosphate + acetate (EC 3.5.1.25; NAG6PDEACET-RXN)
6. D-glucosamine 6-phosphate + H2O <=> β-D-fructofuranose 6-phosphate + ammonium (EC 3.5.99.6; GLUCOSAMINE-6-P-DEAMIN-RXN)

Genes (6): Amdhd2, Gnpda1, Gnpda2, Gne, Hoga1, Npl
